# uncharacterized protein
KEGG ortholog K09981

[Functional classification]
- KEGG Orthology (KO) > Not Included in Pathway or Brite > Poorly characterized > Function unknown

[Cross-references]
- COG: COG3809
